Bxe_A4302 regulon
Burkholderia xenovorans LB400, RegPrecise 3

Regulator family: GntR/MocR
Regulator locus tag: Bxe_A4302
Regulog: Bxe_A4302 - Burkholderia
Regulator type: Transcription factor
Size: 2 genes in 1 operons
Method: comparative genomics reconstruction; positions are relative to the first gene's start codon

Regulated operons:
- COG0235-COG0329. Site: TTCTGGACCA-(13)-ATCTGGATGT-(6)-TGGTCCACAA at -152 (score 12.3). Genes: COG0235 (Bxe_A4303): Ribulose-5-phosphate 4-epimerase and related epimerases and aldolases; COG0329 (Bxe_A4304): Dihydrodipicolinate synthase.
